Automatic matches of the figure's words to Homo sapiens gene names (unchecked): EGFR, AR, EGF, EREG, TGFA, NEU2, LRP5, CRK, GRB7, GRB2, CBL, GSK3B, CTNNB1, APC, PTEN, MTOR, PIM1, SMAD7, DACT1, CCND1

Caption: An overview of EGFR and Wnt/β-catenin signaling. EGFR signaling pathway. On binding of specific ligands, the EGF receptor dimerizes, activating an array of molecules including kinases, Grbs, and so on, initiating several downstream signaling cascades—MAPK, PI3K/Akt, JAK/STAT—which upregulate multiple transcription factors, anti-apoptotic and prosurvival proteins pushing the cells toward prolonged survival, proliferation, migration, and tumorigenesis. Wnt signaling pathway. In the absence of Wnt, β-catenin is captured by APC and Axin and forms a destruction complex in which its phosphorylation by the kinases CK1α and GSK3β is facilitated, which, in turn, allows binding of β-TrCP, which subsequently mediates the proteasomal degradation of β-catenin. On binding of the Wnt ligand to its cognate receptors Fzd and LRP5/6 triggers the formation of Dvl–Fzd complexes and the phosphorylation of LRP by CK1γ, facilitating relocation of Axin to the membrane and inactivation of the destruction complex. This allows β-catenin to accumulate and enter the nucleus, where it interacts with members of the Tcf/Lef family and exerts its transcriptional activity. For a more comprehensive and detailed account of these pathways, the readers should consult excellent reviews available in the literature.Abbreviations: AR, amphiregulin; EPG, epigen; EREG, epiregulin; Cbl E3 ligase, casitas B-lineage lymphoma; mTOR, mammalian target of rapamycin; CK1γ, casein kinase 1 γ; uPAR, urokinase-type plasminogen activator receptor. EGF, EGFR, TGFα, LRP, Shc, PLC, Shp, MAPK, PI3K, PTEN, JAK, Stat, Dvl, Fzd, CK1α, GSK3β, APC, β-TRCP, Tcf, Lef, VEGF, IL, PPAR—see text.
Paper: Current Understanding on EGFR and Wnt/β-Catenin Signaling in Glioma and Their Possible Crosstalk. Indranil Paul, et al. Genes Cancer. 2013 Nov;4(11-12):427-446. PMC3877660, Figure 1
Pathway figure: An overview of EGFR and Wnt/Beta-catenin signaling
